Pathway figure: Glibenclamide, a diabetic drug, prevents acute radiation-induced liver injury of mice via up-regulating intracellular ROS and subsequently activating Akt–NFKB pathway
Paper: Glibenclamide, a diabetic drug, prevents acute radiation-induced liver injury of mice via up-regulating intracellular ROS and subsequently activating Akt–NF-κB pathway. Hu Liu, et al. Oncotarget. 2017 Jun 20;8(25):40568-40582. PMC5522206, F8
Text mining of the figure suggests these Homo sapiens genes: AKT1, NFKB1, AKT2, AKT3, SOD2, SOD3, SOD1

Caption: . The mechanism summary of glibenclamide protecting irradiated hepatocyte.
